SynGO synapse annotation of Snx1
Organism: Mus musculus
Type: Gene Ontology causal activity model
Rationale: Quantitative immunogold reactivity against SNX1 in mouse hippocampal pyramidal neurons shows a predominant postsynaptic distribution. SNX1 is localized to endosome membranes, but the subclass of endosome (early/late/recycling) is not unambiguously determined. Experimental description: our wild-type eight-week-old male C57BL/6N mice were perfused transcardially with 4% paraformaldehyde/0.1 M sodium phosphate buffer (PB, pH 7.2) for light microscopic immuno- histochemistry or with 4% paraformaldehyde/0.1% glutaraldehyde/ 0.1 M PB for immunoelectron microscopy.

Annotated activities:
1. activity of Snx1 [electron microscopy, immunodetection assay: PMID 24261326]
   occurs in: extrinsic component of postsynaptic endosome membrane (part of hippocampal formation) [PMID 24261326]

Gene products: Snx1